Relations of Homo sapiens DDX19B in Comparative Toxicogenomics Database, through Pathway Commons
This database curates links between chemicals and genes. Its gene-to-gene pairs are inferred by rule, often only because both genes are linked to the same chemical, so the cited papers may not show a direct effect.

DDX19B has its expression controlled by INS [PMID 28628672].
DDX19B is affected by 3-isobutyl-1-methyl-7H-xanthine [PMID 28628672]; Arsenic [PMID 25304211]; Bisphenol B [PMID 34186270]; Lactic Acid [PMID 30851411]; N(alpha)-methyl-L-tryptophan [PMID 31054353]; all-trans-retinoic acid [PMID 33167477]; atrazine [PMID 22378314]; benzo[a]pyrene [PMID 27901495]; bisphenol F [PMID 28628672, 34186270]; dexamethasone [PMID 28628672]; indometacin [PMID 28628672]; methylmercury chloride [PMID 28001369]; ozone [PMID 35430440]; potassium dichromate [PMID 23718831]; quercitrin [PMID 25193878]; testosterone [PMID 33359661]; tetrahydropalmatine [PMID 20109541].